Organism: Helicobacter pylori (strain ATCC 700392 / 26695) (Campylobacter pylori)

Sub-pathway: dimethylallyl diphosphate from (2E)-4-hydroxy-3-methylbutenyl diphosphate
Step 1 of 1: 4-hydroxy-3-methylbut-2-enyl diphosphate reductase, gene ispH (HP_0400), UniProt P65185, EC 1.17.7.4
  isopentenyl diphosphate + 2 oxidized [2Fe-2S]-[ferredoxin] + H2O = (2E)-4-hydroxy-3-methylbut-2-enyl diphosphate + 2 reduced [2Fe-2S]-[ferredoxin] + 2 H(+) [RHEA:24488]
  dimethylallyl diphosphate + 2 oxidized [2Fe-2S]-[ferredoxin] + H2O = (2E)-4-hydroxy-3-methylbut-2-enyl diphosphate + 2 reduced [2Fe-2S]-[ferredoxin] + 2 H(+) [RHEA:24825]
  Cofactors: [4Fe-4S] cluster
  Evidence for the pathway: by sequence model

Pathway: dimethylallyl diphosphate biosynthesis (isoprenoid biosynthesis) in Helicobacter pylori (strain ATCC 700392 / 26695) (Campylobacter pylori).
